The autocrine and paracrine effects of WISP2
The Novel Secreted Adipokine WNT1-inducible Signaling Pathway Protein 2 (WISP2) Is a Mesenchymal Cell Activator of Canonical WNT. John R. Grünberg, et al. J Biol Chem. 2014 Mar 7;289(10):6899-6907. PMC3945351, F5

Schematic illustration of the autocrine and paracrine effects of WISP2. Adipogenic differentiation of mesenchymal precursor cells involves both commitments to the adipose lineage with Pparg induction as well as adipose cell differentiation following PPARγ activation. WISP2 is both an intracellular and a secreted protein by mesenchymal precursor cells. Intracellular WISP2 retains ZFP423, the transcriptional activator of Pparg, from entering the nucleus and initiate adipogenic commitment of the precursor cells. Secreted WISP2, in an autocrine manner, activates the canonical WNT pathway through an unknown cellular signaling pathway involving LRP5/6. This prevents PPARγ activation and maintains the precursor cells in an undifferentiated state. This effect of WISP2 is antagonized by the canonical WNT inhibitor DICKKOPF-1 (DKK1). Thus, WISP2 exerts dual effects in the regulation of adipogenesis. As a secreted protein, WISP2 can also target differentiated 3T3-L1 adipocytes, inhibit PPARγ activation, and promote a myofibroblast phenotype. WISP2 may also target other peripheral cells, but this remains to be demonstrated.

Text mining of the figure suggests these Homo sapiens genes: FZD5, FZD3, FZD9, CTNNB1, FZD2, FZD4, WNT3, WNT5A, FZD1, FZD10, WNT16, DKK1, WNT9B, WNT2, WNT2B, WNT9A, WNT11, WNT10A, WNT8B, WNT10B, FZD7, WNT1, WNT4, WNT7B, WNT8A, FZD6, WNT3A, FZD8, WNT7A, WNT6, WNT5B
